Pathway figure: Comparison of gene expression in immobilized relative to planktonic yeast: (A) intermediary metabolism and (B) cell cycle
Paper: Uncoupling reproduction from metabolism extends chronological lifespan in yeast. Saisubramanian Nagarajan, et al. Proc Natl Acad Sci U S A. 2014 Apr 15;111(15):E1538-E1547. PMC3992631, F3
Candidate Homo sapiens genes, from OCR of the figure and alias matching: HTX3, CDC34, PGK1, ENO2, ENO1, PDC, MDH2, MDH1, ADH5, ADH4, ACO2, IDH1, IDH2

Caption: Comparison of gene expression in immobilized relative to planktonic yeast: (A) intermediary metabolism and (B) cell cycle. Differentially expressed transcripts identified using GeneSpring were overlayed onto the S. cerevisiae KEGG biological pathway maps using GenMapp software. Detailed KEGG pathway cell cycle results are presented in Fig. S5. Transcript levels in immobilized well-fed yeast for days 3, 5, 10, and 17 were averaged across replicate experiments. Red indicates instances where those values were at least twofold greater in immobilized cells than in planktonic cells. Green indicates instances where those values were at least twofold less in immobilized cells than in planktonic cells. White indicates that the gene was not found among the significant gene list identified earlier using GeneSpring. Gray denotes instances where transcript levels differed by less than twofold.
